Fgfr2 (MGI:MGI:95523)
GO-CAM causal activity model. Organism: Mus musculus.

Annotated activities:
- Fgfr2 has fibroblast growth factor binding [direct assay: PMID 9435295]
- Fgfr2 has fibroblast growth factor receptor activity [sequence orthology: GO_REF:0000008]
- Fgfr2 acts causally upstream of or within axonogenesis [mutant phenotype: PMID 17951031]
- Fgfr2 acts causally upstream of or within lateral sprouting from an epithelium [mutant phenotype: PMID 12666202]
- Fgfr2 acts causally upstream of or within gland morphogenesis [mutant phenotype: PMID 17202188]
- Fgfr2 acts causally upstream of or within neuromuscular junction development [mutant phenotype: PMID 17418794]
- Fgfr2 acts causally upstream of or within morphogenesis of embryonic epithelium [mutant phenotype: PMID 15843416]
- Fgfr2 acts causally upstream of or within odontogenesis [mutant phenotype: PMID 17951031]
- Fgfr2 acts causally upstream of or within lung-associated mesenchyme development [mutant phenotype: PMID 16989802]
- Fgfr2 acts causally upstream of or within squamous basal epithelial stem cell differentiation involved in prostate gland acinus development (occurs in prostate epithelium) [mutant phenotype: PMID 17215304]
- Fgfr2 acts causally upstream of or within prostate epithelial cord arborization involved in prostate glandular acinus morphogenesis [mutant phenotype: PMID 17215304]
- Fgfr2 acts causally upstream of or within embryonic pattern specification [mutant phenotype: PMID 16618415]
- Fgfr2 acts causally upstream of or within limb bud formation [mutant phenotype: PMID 9435295]
- Fgfr2 acts causally upstream of or within mesenchymal cell proliferation involved in lung development [mutant phenotype: PMID 16989802]
- Fgfr2 acts causally upstream of or within mammary gland bud formation (results in formation of anatomical entity mammary gland) [mutant phenotype: PMID 11782400]
- Fgfr2 acts causally upstream of or within positive regulation of cell population proliferation [genetic interaction, mutant phenotype: PMID 14530295, PMID 15199404, PMID 16778080, PMID 18187602]
- Fgfr2 acts causally upstream of or within positive regulation of canonical Wnt signaling pathway [genetic interaction, mutant phenotype: PMID 16720875, PMID 18533146]
- Fgfr2 acts causally upstream of or within epithelial cell proliferation involved in salivary gland morphogenesis [mutant phenotype: PMID 15972105]
- Fgfr2 acts causally upstream of or within positive regulation of epithelial cell proliferation (occurs in urethra of male) [mutant phenotype: PMID 15843416]
- Fgfr2 acts causally upstream of or within prostate epithelial cord elongation [mutant phenotype: PMID 17215304]
- Fgfr2 acts causally upstream of or within negative regulation of transcription by RNA polymerase II [mutant phenotype: PMID 16989802]
- Fgfr2 acts causally upstream of or within hair follicle morphogenesis [mutant phenotype: PMID 14530295]
- Fgfr2 acts causally upstream of or within lung alveolus development (results in development of alveolar system) [mutant phenotype: PMID 16989802]
- Fgfr2 acts causally upstream of or within fibroblast growth factor receptor signaling pathway (occurs in submandibular gland primordium epithelium; occurs in epithelial cell) [genetic interaction: PMID 15972105]
- Fgfr2 acts causally upstream of or within regulation of smooth muscle cell differentiation [mutant phenotype: PMID 16989802]
- Fgfr2 acts causally upstream of or within positive regulation of epithelial cell proliferation (occurs in submandibular gland primordium epithelium) [genetic interaction: PMID 15972105]
- Fgfr2 acts causally upstream of or within bud elongation involved in lung branching [mutant phenotype: PMID 16989802]
- Fgfr2 acts causally upstream of or within embryonic organ development [mutant phenotype: PMID 9435295]
- Fgfr2 acts causally upstream of or within ureteric bud development (results in development of ureteric bud) [genetic interaction: PMID 16442091]
- Fgfr2 acts causally upstream of or within branching involved in prostate gland morphogenesis [mutant phenotype: PMID 17215304]
- Fgfr2 acts causally upstream of or within reproductive structure development (results in development of seminal vesicle) [mutant phenotype: PMID 12666202]
- Fgfr2 acts causally upstream of or within epidermis morphogenesis [mutant phenotype: PMID 14530295]
- Fgfr2 acts causally upstream of or within cell fate commitment (occurs in cerebral cortex) [direct assay: PMID 15509736]
- Fgfr2 acts causally upstream of or within branching involved in salivary gland morphogenesis [mutant phenotype: PMID 11731698]
- Fgfr2 acts causally upstream of or within prostate gland morphogenesis [mutant phenotype: PMID 18184727]
- Fgfr2 acts causally upstream of or within lung development (results in development of right lung rudiment) [genetic interaction: PMID 16540513]
- Fgfr2 acts causally upstream of or within negative regulation of cell population proliferation [genetic interaction: PMID 18455718]
- Fgfr2 acts causally upstream of or within membranous septum morphogenesis [mutant phenotype: PMID 16687131]
- Fgfr2 acts causally upstream of or within mesenchymal cell differentiation (occurs in metanephric mesenchyme; results in acquisition of features of mesenchymal stem cell) [genetic interaction: PMID 16442091]
- Fgfr2 acts causally upstream of or within ventricular cardiac muscle tissue morphogenesis [mutant phenotype: PMID 16687131]
- Fgfr2 acts causally upstream of or within synaptic vesicle transport (occurs in diaphragm; occurs in motor neuron) [mutant phenotype: PMID 17418794]
- Fgfr2 acts causally upstream of or within outflow tract septum morphogenesis [mutant phenotype: PMID 16687131]
- Fgfr2 acts causally upstream of or within animal organ morphogenesis [mutant phenotype: PMID 12666202]
- Fgfr2 acts causally upstream of or within lacrimal gland development [mutant phenotype: PMID 10821755]
- Fgfr2 acts causally upstream of or within lens fiber cell development (occurs in eye; results in development of primary lens fiber) [genetic interaction: PMID 18455718]
- Fgfr2 acts causally upstream of or within bone mineralization [mutant phenotype: PMID 12756187]
- Fgfr2 acts causally upstream of or within branch elongation involved in salivary gland morphogenesis [genetic interaction: PMID 15972105]
- Fgfr2 acts causally upstream of or within epithelial cell differentiation [mutant phenotype: PMID 16618415]
- Fgfr2 acts causally upstream of or within digestive tract development (results in development of alimentary system) [mutant phenotype: PMID 15234214]
- Fgfr2 acts causally upstream of or within positive regulation of transcription by RNA polymerase II [mutant phenotype: PMID 16989802]
- Fgfr2 acts causally upstream of or within positive regulation of cell division [mutant phenotype: PMID 14530295]
- Fgfr2 acts causally upstream of or within branching morphogenesis of a nerve [mutant phenotype: PMID 17951031]
- Fgfr2 acts causally upstream of or within positive regulation of cardiac muscle cell proliferation [genetic interaction: PMID 15621532]
- Fgfr2 acts causally upstream of or within post-embryonic development [mutant phenotype: PMID 16989802]
- Fgfr2 acts causally upstream of or within fibroblast growth factor receptor signaling pathway (occurs in epithelium of seminal vesicle) [genetic interaction: PMID 17202188]
- Fgfr2 acts causally upstream of or within positive regulation of epithelial cell proliferation involved in lung morphogenesis [mutant phenotype: PMID 16989802]
- Fgfr2 acts causally upstream of or within epithelial tube branching involved in lung morphogenesis [mutant phenotype: PMID 24058167]
- Fgfr2 acts causally upstream of or within organ growth [mutant phenotype: PMID 16618415]
- Fgfr2 acts causally upstream of or within positive regulation of ERK1 and ERK2 cascade [genetic interaction: PMID 17202188]
- Fgfr2 acts causally upstream of or within angiogenesis [genetic interaction: PMID 16778080]
- Fgfr2 acts causally upstream of or within regulation of epithelial cell proliferation [mutant phenotype: PMID 17215304, PMID 18184727]
- Fgfr2 acts causally upstream of or within midbrain development (results in development of future midbrain) [genetic interaction: PMID 17687036]
- Fgfr2 acts causally upstream of or within positive regulation of mesenchymal cell proliferation (occurs in right lung rudiment) [genetic interaction: PMID 16540513]
- Fgfr2 acts causally upstream of or within positive regulation of gene expression [mutant phenotype: PMID 21492869]
- Fgfr2 acts causally upstream of or within cell fate commitment [mutant phenotype: PMID 16989802]
- Fgfr2 acts causally upstream of or within lung lobe morphogenesis [mutant phenotype: PMID 16989802]
- Fgfr2 acts causally upstream of or within regulation of ERK1 and ERK2 cascade [mutant phenotype: PMID 16989802]
- Fgfr2 acts causally upstream of or within lung-associated mesenchyme development (results in development of lung) [genetic interaction: PMID 18533146]
- Fgfr2 acts causally upstream of or within negative regulation of mitotic nuclear division [genetic interaction: PMID 18455718]
- Fgfr2 acts causally upstream of or within fibroblast growth factor receptor apoptotic signaling pathway (part of mammary gland specification) [mutant phenotype: PMID 16720875]
- Fgfr2 acts causally upstream of or within fibroblast growth factor receptor signaling pathway (occurs in heart ventricle; occurs in cardiac muscle cell) [genetic interaction: PMID 15621532]
- Fgfr2 acts causally upstream of or within fibroblast growth factor receptor signaling pathway (occurs in heart; occurs in cardiac muscle cell) [genetic interaction: PMID 16778080]
- Fgfr2 acts causally upstream of or within embryonic digestive tract morphogenesis [mutant phenotype: PMID 16618415]
- Fgfr2 acts causally upstream of or within otic vesicle formation [mutant phenotype: PMID 9435295]
- Fgfr2 acts causally upstream of or within lens fiber cell development (occurs in lens pit) [mutant phenotype: PMID 23136392]
- Fgfr2 acts causally upstream of or within cell-cell signaling (occurs in palatal shelf mesenchyme) [mutant phenotype: PMID 15199404]
- Fgfr2 acts causally upstream of or within fibroblast growth factor receptor signaling pathway [genetic interaction: PMID 18187602]
- Fgfr2 acts causally upstream of or within branching involved in prostate gland morphogenesis (occurs in prostate epithelium) [mutant phenotype: PMID 17202188]
- Fgfr2 acts causally upstream of or within branching involved in labyrinthine layer morphogenesis [mutant phenotype: PMID 9435295]
- Fgfr2 acts causally upstream of or within lung development (results in development of lung) [mutant phenotype: PMID 10518547]
- Fgfr2 acts causally upstream of or within regulation of cell population proliferation (occurs in bone) [mutant phenotype: PMID 12756187]
- Fgfr2 acts causally upstream of or within regulation of morphogenesis of a branching structure [mutant phenotype: PMID 17202188]
- Fgfr2 acts causally upstream of or within bone development [mutant phenotype: PMID 16989802]
- Fgfr2 acts causally upstream of or within regulation of smoothened signaling pathway [mutant phenotype: PMID 16618415]
- Fgfr2 acts causally upstream of or within embryonic organ morphogenesis (results in morphogenesis of genital tubercle of male) [mutant phenotype: PMID 15843416]
- Fgfr2 acts causally upstream of or within mesenchymal cell differentiation involved in lung development [genetic interaction: PMID 16989802]
- Fgfr2 acts causally upstream of or within lung alveolus development [genetic interaction: PMID 16989802]
- Fgfr2 acts causally upstream of or within in utero embryonic development [genetic interaction: PMID 17687036]
- Fgfr2 acts causally upstream of or within lung development (results in development of left lung rudiment mesenchyme) [genetic interaction: PMID 16540513]
- Fgfr2 acts causally upstream of or within positive regulation of Wnt signaling pathway [mutant phenotype: PMID 16989802]
- Fgfr2 acts causally upstream of or within cell-cell signaling (occurs in palatal shelf epithelium) [mutant phenotype: PMID 15199404]
- Fgfr2 acts causally upstream of or within endodermal digestive tract morphogenesis [mutant phenotype: PMID 21550054]
- Fgfr2 acts causally upstream of or within bone morphogenesis [mutant phenotype: PMID 10518547]
- Fgfr2 acts causally upstream of or within limb bud formation (results in formation of anatomical entity limb) [mutant phenotype: PMID 10518547]
- Fgfr2 acts causally upstream of or within positive regulation of mesenchymal cell proliferation (occurs in left lung rudiment mesenchyme) [genetic interaction: PMID 16540513]
- Fgfr2 acts causally upstream of or within coronal suture morphogenesis [mutant phenotype: PMID 19389359]
- Fgfr2 acts causally upstream of or within inner ear morphogenesis [mutant phenotype: PMID 10934262]
- Fgfr2 has protein binding; input Crkl [physical interaction: PMID 16399079]
- Fgfr2 has protein binding; input Kl [physical interaction: PMID 16436388]
- Fgfr2 has protein binding; input Fgf4 [physical interaction: PMID 8393815]
- Fgfr2 has protein binding; input Fgf2 [physical interaction: PMID 8393815]
Other statements:
- Fgfr2 (located in extracellular region) [author statement supported by traceable reference: PMID 12024206]
- Fgfr2 (located in nucleus (part of Sertoli cell; part of gonad)) [direct assay: PMID 15229180]
- Fgfr2 (located in nucleus (part of Sertoli cell; part of testis)) [direct assay: PMID 15944199]